Organism: Homo sapiens

Regulation collected from pathway and interaction resources:
- Signalling regulators without a cited paper, each inhibits [this gene product]: A2M, SERPINA1, SERPINE1 [KEGG]
- TP53 (Cellular tumor antigen p53) induces transcription of [this gene product] [ExTRI, NTNU.Curated; PMID 23235459]
- hsa-miR-193;hsa-miR-193a targets the mRNA of [this gene product] [miRTarBase; PMID 21779487, 24330766]
- hsa-miR-181a-5p targets the mRNA of [this gene product] [miRTarBase; PMID 21779487]
- hsa-miR-181c targets the mRNA of [this gene product] [miRTarBase; PMID 25554417]
- hsa-miR-193b-3p targets the mRNA of [this gene product] [miRTarBase; PMID 21779487]
- hsa-miR-23b-3p targets the mRNA of [this gene product] [miRTarBase; PMID 19490101]
- Binding partners, no direction known: SGTA [HuRI, IntAct; PMID 25416956, 32296183]; UBQLN1 [HuRI, IntAct; PMID 25416956, 32296183]

Intercellular roles and location: ecm, extracellular, intracellular, secreted

Target: PRAP1
Identifier: Q96NZ9
Protein name: Proline-rich acidic protein 1